Pathway figure: Regulation of expression and role of ANGPTL4 in lipid metabolism
Paper: Potential Role of ANGPTL4 in the Cross Talk between Metabolism and Cancer through PPAR Signaling Pathway. Laura La Paglia, et al. PPAR Res. 2017;2017:8187235. PMC5274667, F4

Caption: Regulation of expression and role of ANGPTL4 in lipid metabolism. In WAT, fasting induces ANGPTL4 expression through the action of different molecules such as PPARs, HIF-1α, and GR. The protein stimulates TG degradation via LPL inhibition. In liver, PPAR isoforms and GR stimulate ANGPTL4 expression. In this district, ANGPTL4 acts in part on hepatic LP and, in part, is released into the bloodstream, acting on LPL of peripheral tissues. In skeletal muscle, heart, and macrophages, FAs induce ANGPTL4 by PPARδ activation. Also in intestine, FAs stimulate ANGPTL4 expression via one of the PPARs. ANGPTL4 produced by enterocytes is thus released towards the lumen and inhibits pancreatic LP.
